WNK4
Type: protein
Organism: Homo sapiens
Identifier: Q96J92
Protein name: Serine/threonine-protein kinase WNK4

Curated causal relations that act on it:
1. SGK1 (Serine/threonine-protein kinase Sgk1) up-regulates the activity of WNK4 by phosphorylation at Ser1201 (FPTSRRNsLQRSEPP).
  Evidence (PMID 23054253; in vitro): In addition, we identified a novel SGK1 phosphorylation site (S1201) in WNK4, and phosphorylation at this site is reduced by Ca(2+)/CaM.
2. KLHL2 (Kelch-like protein 2) destabilizes WNK4 by binding.
  Evidence (PMID 23838290; Homo sapiens, HEK-293 cell): We found that KLHL2, as well as KLHL3, was co-immunoprecipitated with all four WNK isoforms. The direct interaction of KLHL2 with WNKs was confirmed on fluorescence correlation spectroscopy. Co-expression of KLHL2 and Cullin3 decreased the abundance of WNK1, WNK3 and WNK4 within HEK293T cells, and a significant increase of WNK4 ubiquitination by KLHL2 and Cullin3 was observed both in HEK293T cells and in an in vitro ubiquitination assay. These results suggest that KLHL2-Cullin3 also functions as an E3-ligase for WNK isoforms within the body.
3. KLHL3 (Kelch-like protein 3) destabilizes WNK4 by binding.
  Evidence (PMID 23453970; Homo sapiens, HEK-293 cell): Here, we found that KLHL3 interacted with Cullin3 and WNK4, induced WNK4 ubiquitination, and reduced the WNK4 protein level. The reduced interaction of KLHL3 and WNK4 by PHAII-causing mutations in either protein reduced the ubiquitination of WNK4, resulting in an increased level of WNK4 protein.
4. SGK1 (Serine/threonine-protein kinase Sgk1) down-regulates the activity of WNK4 by phosphorylation at Ser1190 (SSRQRRLsKGSFPTS), Ser1217 (PGIMRRNsLSGSSTG).
  Evidence (PMID 27517916; Homo sapiens): Constitutively active SGK1 S422D phosphorylates WNK4 at Ser-1169 [ xref ] and Ser-1196 [ xref ], relieving the inhibitory effect of WNK4 on NCC's activity [ xref , xref ]. SGK1 is thought to modulate NCC activity by inhibiting WNK4 , , ].
5. SRC (Proto-oncogene tyrosine-protein kinase Src) down-regulates the activity of WNK4 by phosphorylation at Tyr1164 (KKEIEDLySRLGKQP), Tyr1113 (PSPVWMNySYSSLCL), Tyr1115 (PVWMNYSySSLCLSS).
  Evidence (PMID 25805816; Homo sapiens, HEK-293T cell): Using Western blot and mass spectrometry, we now identify three sites in WNK4 that are phosphorylated by c-Src: Tyr(1092), Tyr(1094), and Tyr(1143), and show that both c-Src and protein tyrosine phosphatase type 1D (PTP-1D) coimmunoprecipitate with WNK4.
6. WNK4 (Serine/threonine-protein kinase WNK4) down-regulates the activity of WNK4 by phosphorylation at Ser335 (KRASFAKsVIGTPEF).
  Evidence (PMID 25542968; in vitro): Elimination of the catalytic activity (D321A or D321K-K186D) or the autophosphorylation site (S335A) in mutant WNK4-L322F abrogated the positive effect on NCC.
7. Cullin 3-RBX1-Skp1 (complex: RBX1, SKP1, CUL3) destabilizes WNK4 by polyubiquitination.
  Evidence (PMID 23453970; Homo sapiens, HEK-293 cell): Here, we found that KLHL3 interacted with Cullin3 and WNK4, induced WNK4 ubiquitination, and reduced the WNK4 protein level. The reduced interaction of KLHL3 and WNK4 by PHAII-causing mutations in either protein reduced the ubiquitination of WNK4, resulting in an increased level of WNK4 protein.
  Evidence (PMID 23838290; Homo sapiens, HEK-293 cell): We found that KLHL2, as well as KLHL3, was co-immunoprecipitated with all four WNK isoforms. The direct interaction of KLHL2 with WNKs was confirmed on fluorescence correlation spectroscopy. Co-expression of KLHL2 and Cullin3 decreased the abundance of WNK1, WNK3 and WNK4 within HEK293T cells, and a significant increase of WNK4 ubiquitination by KLHL2 and Cullin3 was observed both in HEK293T cells and in an in vitro ubiquitination assay. These results suggest that KLHL2-Cullin3 also functions as an E3-ligase for WNK isoforms within the body.